Pathway: fatty acid biosynthesis
Organism: Escherichia coli (strain K12 / MC4100 / BW2952)

Class: Lipid metabolism

Member: Acyl carrier protein, gene acpP (BWG_0942), UniProt C4ZS34
  Location: Cytoplasm
  Function: Carrier of the growing fatty acid chain in fatty acid biosynthesis.
  Evidence for the pathway: by sequence model
Member: 3-hydroxydecanoyl-[acyl-carrier-protein] dehydratase, gene fabA (BWG_0806), UniProt C4ZQ80, EC 4.2.1.59, 5.3.3.14
  a (3R)-hydroxyacyl-[ACP] = a (2E)-enoyl-[ACP] + H2O [RHEA:13097]
  (3R)-hydroxydecanoyl-[ACP] = (2E)-decenoyl-[ACP] + H2O [RHEA:41860]
  (2E)-decenoyl-[ACP] = (3Z)-decenoyl-[ACP] [RHEA:23568]
  Location: Cytoplasm
  Evidence for the pathway: by sequence model
